Zebularine, a DNA Methylation Inhibitor, Activates Anthocyanin Accumulation in Grapevine Cells
Zebularine, a DNA Methylation Inhibitor, Activates Anthocyanin Accumulation in Grapevine Cells. Junhua Kong, et al. Genes (Basel). 2022 Jul;13(7):1256. PMC9316115, F1

Anthocyanin biosynthesis pathway. Enzyme names are indicated in boxes. Enzyme names are as follows: PAL, phenylalanine ammonia lyase; C4H, cinnamate 4-hydroxylase; 4CL, 4-coumarate:CoA ligase; STS, stilbene synthese; CHS, chalcone synthase; CHI, chalcone isomerase; F3H, flavanone 3-hydroxylase; F3′H, flavonoid 3′-hydroxylase; F3′5′H, flavonoid 3′,5′-hydroxylase; FLS, flavonol synthase; DFR, dihydroflavonol 4-reductase; LAR, leucoanthocyanidin reductase; LDOX, leucoanthocyanidin dioxygenase; ANR, anthocyanidin reductase; UFGT, UDP glucose: flavonoid-3-O-glucosyltransferase; AOMT, anthocyanin O-methyltransferases; AT, anthocyanin 3-O-glucucoside-6″-O-acyltransferase; GST, glutathione S-transferase; MATE, multidrug and toxic extrusion, ABC transporters, transporters of the ATP binding cassette protein family. In parallel to the biosynthesis pathway, important anthocyanin intermediates are shown in blue boxes: delphidin, delphinidin-glc, petunidin-glc, and malvidin-glc correspond to tri-hydroxylated molecules whose synthesis involves F3′5′H and F3H. Cyanidin, cyanidin-glcm and peonidin-glc correspond to dihydroxylated molecules whose synthesis depends on F3′H and F3H.

Possible Homo sapiens genes, matched automatically to the figure's text: STS
